Reaction: UDP-glucose:limonoate-A-ring-lactone glucosyltransferase
KEGG reaction R08859

## Equation
Limonoate A-ring-lactone + UDP-glucose <=> Glucosyl-limonin + UDP

## Compounds
  UDP (C00015, C9H14N2O12P2)
  UDP-glucose (C00029, C15H24N2O17P2)
  Glucosyl-limonin (C06740, C32H42O14)
  Limonoate A-ring-lactone (C16718, C26H32O9)

## Substrate-product pairs
  UDP / UDP-glucose (RC00005)
  Glucosyl-limonin / Limonoate A-ring-lactone (RC00397)

## Enzymes
  limonoid glucosyltransferase (EC 2.4.1.210)
